Pathway figure: Effect of Norrin and TSPAN12 on Wnt signalling
Paper: WNT signalling events near the cell membrane and their pharmacological targeting for the treatment of cancer. Else Driehuis, et al. Br J Pharmacol. 2017 Dec;174(24):4547-4563. PMC5727251, F2
Text mining of the figure suggests these Homo sapiens genes: WNT1, WNT2, WNT2B, WNT3, WNT3A, WNT4, WNT6, WNT7A, WNT7B, WNT8A, WNT8B, WNT9A, WNT9B, WNT10A, WNT10B, WNT11, WNT16, WNT5A, WNT5B, TSPAN12, LRP5, FZD1, FZD10, FZD2, FZD3, FZD4, FZD5, FZD6, FZD7, FZD8, FZD9

Caption: The effect of Norrin and TSPAN12 on Wnt signalling. Norrin forms dimers to interact with FZD4 receptor, thereby activating the Wnt signalling pathway in a Wnt ligand independent fashion. TSPAN12 reinforces this effect by stabilizing the interaction between LRP and FZD4.
